# phosphatidylinositol 4-kinase A
KEGG ortholog K00888
Symbol: PI4KA
EC: 2.7.1.67

## Reactions catalysed
- ATP + 1-Phosphatidyl-D-myo-inositol <=> ADP + 1-Phosphatidyl-1D-myo-inositol 4-phosphate (R03361)

## Pathways
- Inositol phosphate metabolism (map00562)
- Metabolic pathways (map01100)
- MAPK signaling pathway - yeast (map04011)
- Phosphatidylinositol signaling system (map04070)

## Modules
- Inositol phosphate metabolism, PI=> PIP2 => Ins(1,4,5)P3 => Ins(1,3,4,5)P4 (M00130)

## Diseases
- Hereditary spastic paraplegia (H00266)
- Polymicrogyria (H00271)
- Gastrointestinal defects and immunodeficiency syndrome (H02331)

## Functional classification
- KEGG Orthology (KO) > Brite Hierarchies > Protein families: genetic information processing > Membrane trafficking
- Enzymes > 2. Transferases > 2.7  Transferring phosphorus-containing groups > 2.7.1  Phosphotransferases with an alcohol group as acceptor > 2.7.1.67  1-phosphatidylinositol 4-kinase
- Membrane trafficking > Endocytosis > Others > EFR3-PI4KIII alpha complex and associated proteins
- Membrane trafficking > Endosome - Golgi transport > Others > Others

## Genes in model organisms
- Homo sapiens (human): PI4KA, PI4KB
- Mus musculus (house mouse): Pi4ka
- Drosophila melanogaster (fruit fly): Pi4KIIIalpha
- Caenorhabditis elegans (nematode): Y75B8A.24
- Saccharomyces cerevisiae (budding yeast): STT4
- Arabidopsis thaliana (thale cress): ATPI4K_ALPHA, AT1G51040
- Rattus norvegicus (rat): Pi4ka
- Danio rerio (zebrafish): pi4kaa
- Schizosaccharomyces pombe (fission yeast): stt4
- Oryza sativa japonica (Japanese rice): 4333883

## Cross-references
- COG: COG5032
- GO: 0004430

## References
- Bryant KL et al. A novel fluorescence-based biosynthetic trafficking method provides pharmacologic evidence that PI4-kinase IIIalpha is important for protein trafficking from the endoplasmic reticulum to the plasma membrane. BMC Cell Biol 16:5 (2015) doi:10.1186/s12860-015-0049-5
- Yoshida S et al. A novel gene, STT4, encodes a phosphatidylinositol 4-kinase in the PKC1 protein kinase pathway of Saccharomyces cerevisiae. J Biol Chem 269:1166-72 (1994) PMID:8288577
- Jesch SA et al. Interruption of inositol sphingolipid synthesis triggers Stt4p-dependent protein kinase C signaling. J Biol Chem 285:41947-60 (2010) doi:10.1074/jbc.M110.188607
